Transcription factor: HBP1 (HMG-box transcription factor 1)
Species: Homo sapiens
Database: TRRUST v2
Content: regulatory links found by sentence-based text mining and checked by hand

Repressed targets (4):
- MIF (macrophage migration inhibitory factor): PMID 20383199
- NCF1 (neutrophil cytosolic factor 1): PMID 15024088, 18258815
- CDKN1A (cyclin dependent kinase inhibitor 1A): PMID 10030670
- DNMT1 (DNA methyltransferase 1): PMID 23249948
